A KEGG ortholog group

## Diseases
* Neurodevelopmental disorder with dysmorphic facies (H02535)

## Functional classification
* KEGG Orthology (KO) > Brite Hierarchies > Protein families: genetic information processing > Spliceosome
* Spliceosome > Other splicing related proteins > Proteins involved in snRNP biogenesis > Integrator complex

This ortholog is integrator complex subunit 1.
KEGG ortholog K13138
Symbol: INTS1

## Genes in model organisms
* Homo sapiens (human): INTS1
* Mus musculus (house mouse): Ints1
* Drosophila melanogaster (fruit fly): IntS1
* Caenorhabditis elegans (nematode): ints-1
* Rattus norvegicus (rat): Ints1
* Danio rerio (zebrafish): ints1

## References
* Baillat D et al. Integrator, a multiprotein mediator of small nuclear RNA processing, associates with the C-terminal repeat of RNA polymerase II. Cell 123:265-76 (2005) doi:10.1016/j.cell.2005.08.019
